CFAP68 (chromosome 11 open reading frame 1)
Signalling relations curated in SPIKE. Organism: Homo sapiens.

- Interacts with: SETDB1 (IP) [PMID 16169070]